In vitro resistance to experimental antimalarials

Organism: Plasmodium falciparum 3D7
Source: Malaria Parasite Metabolic Pathways (MPMP)

Proteins in the map:
- PF3D7_1211900: non-SERCA-type Ca2+ -transporting P-ATPase, ATP4
- PF3D7_1341900: V-type proton ATPase subunit D, putative
- PF3D7_1451100: elongation factor 2
- PF3D7_0622800: leucine--tRNA ligase, putative
- PF3D7_1332900: isoleucine--tRNA ligase, putative
- PF3D7_1213800: prolyl-tRNA synthetase proline--tRNA ligase
- PF3D7_1350100
- PF3D7_0109800: phenylalanyl-tRNA synthetase alpha subunit
- PF3D7_1438500: cleavage and polyadenylation specificity factor subunit 3, putative
- PF3D7_0321900: cyclic amine resistance locus protein
- PF3D7_1113300: UDP-galactose transporter, putative, UGT
- PF3D7_1036800: acetyl-CoA transporter, putative, ACT
- PF3D7_0509800: phosphatidylinositol 4-kinase beta
- PF3D7_0603300: dihydroorotate dehydrogenase
- PF3D7_0523000
- PF3D7_API00100: apicoplast ribosomal protein S4
- PF3D7_1225100
- PF3D7_1467300: 1-deoxy-D-xylulose 5-phosphate reductoisomerase
- mal_mito_3: apocytochrome b (cyb)

Category: Drug > Resistance
